PRM6 (SGD:S000004510)
GO-CAM causal activity model. Organism: Saccharomyces cerevisiae S288C.

Annotated activities:
- PRM6 acts in potassium ion transmembrane transport [genetic interaction: PMID 23204190]
- PRM6 has potassium ion transmembrane transporter activity [genetic interaction: PMID 23204190]
Other statements:
- PRM6 (located in cellular bud tip) [direct assay: PMID 23204190]
- PRM6 (located in fungal-type vacuole) [high throughput direct assay: PMID 26928762]
- PRM6 (located in mating projection tip) [direct assay: PMID 23204190]
- PRM6 (located in plasma membrane) [direct assay: PMID 23204190]